TMA108 (SGD:S000001399)
GO-CAM causal activity model. Organism: Saccharomyces cerevisiae S288C.

Annotated activities:
- TMA108 acts in ribosome biogenesis [PMID 20691087]
- TMA108 acts in regulation of cytoplasmic translation [PMID 27580715]
- TMA108 has nascent polypeptide-associated complex binding [PMID 27580715]
- TMA108 has zinc ion binding [PMID 30358795]
Other statements:
- TMA108 (located in cytoplasm) [PMID 14562095]
- TMA108 (part of nascent polypeptide-associated complex) [PMID 27580715]